Pathway figure: Elevated Fibroblast Growth Factor 23 Impairs Endothelial Function through the NFKB Signaling Pathway
Paper: Elevated Fibroblast Growth Factor 23 Impairs Endothelial Function through the NF-κB Signaling Pathway. Li-wei Guo, et al. J Atheroscler Thromb. 2023 Feb 1;30(2):138-149. PMC9925204, F4
Possible Homo sapiens genes, matched automatically to the figure's text: KITLG, FGF23, FGFR1, FGFR2, FGFR3, FGFR4, FGFRL1, RAC1, RNASE1, CYBB, CD33, STXBP1, ING1, PLEK, CLEC11A, AKAP13, NSFL1C, H3P37, RELA, SYT1, GORASP1, WNK1

Caption: Schematic representation of the mechanisms underlying the association between FGF23 and endothelial function
